Reaction: pyruvate + hydroxylamine = pyruvic oxime + H2O
Mass and charge balanced.

The same reaction in each source database:
- MetaCyc: pyruvate + hydroxylamine => pyruvic oxime + H2O
- ModelSEED: Pyruvate + Hydroxylamine = H2O + pyruvic oxime

Names: RXN-3482.c

Source identifiers: MetaCyc RXN-3482, ModelSEED rxn23853
MetaNetX MNXR121671
